ModelSEED biochemistry: compounds

corynecin II (cpd46915): formula C12H16N2O5, charge 0, mass 268.269; SMILES CCC(=O)N[C@H](CO)[C@H](O)c1ccc([N+](=O)[O-])cc1; InChIKey LJMULVALRTTYIT-ZYHUDNBSSA-N; synonyms N-[(1R,2R)-1,3-dihydroxy-1-(4-nitrophenyl)propan-2-yl]propanamid; D-threo-1-p-nitrophenyl-2-propionamido-1,3-propanediol; MetaCyc CPD-21797
avermectin B2b (cpd46916): formula C47H72O14, charge 0, mass 861.077; SMILES CO[C@H]1C[C@H](O[C@@H]2/C(C)=C/C[C@@H]3C[C@@H](C[C@]4(CC[C@H](C)[C@@H](C(C)C)O4)O3)OC(=O)[C@@H]3C=C(C)[C@@H](OC)[C@H]4OCC(=C/C=C/[C@@H]2C)[C@]43O)O[C@@H](C)[C@@H]1O[C@H]1C[C@H](O)[C@@H](O)[C@H](C)O1; InChIKey ORAUPHWWHTWHHY-JPGOVWCBSA-N; MetaCyc CPD-25545
avermectin A2a (cpd46917): formula C49H76O14, charge 0, mass 889.131; SMILES CC[C@H](C)[C@H]1O[C@]2(CC[C@@H]1C)C[C@@H]1C[C@@H](C/C=C(\C)[C@@H](O[C@H]3C[C@H](OC)[C@@H](O[C@H]4C[C@H](OC)[C@@H](O)[C@H](C)O4)[C@H](C)O3)[C@@H](C)/C=C/C=C3\CO[C@@H]4[C@H](OC)C(C)=C[C@@H](C(=O)O1)[C@]34O)O2; InChIKey IFVXVTAOFPRCBD-SQOHEDJBSA-N; MetaCyc CPD-25542
novclobiocin 120 (cpd46918): formula C34H34ClN2O11, charge -1, mass 682.102; SMILES CC(C)=CCc1cc(C(=O)Nc2c([O-])c3ccc(O[C@@H]4OC(C)(C)[C@H](OC(=O)c5ccc(C)[nH]5)[C@@H](O)[C@H]4O)c(Cl)c3oc2=O)ccc1O; InChIKey MYVSUSHBUMLABM-ALEUWEQBSA-M; MetaCyc CPD-25614
amicoumacin B 2-phosphate (cpd46919): formula C20H27N2O11P, charge -2, mass 502.414; SMILES CC(C)C[C@H](NC(=O)[C@@H](OP(=O)([O-])[O-])[C@@H](O)[C@@H]([NH3+])CC(=O)[O-])[C@@H]1Cc2cccc(O)c2C(=O)O1; InChIKey NLUHYUXAIVNNFB-YKRRISCLSA-L; MetaCyc CPD-22566; reaction: ATP + amicoumacin B <=> ADP + H+ + amicoumacin B 2-phosphate (rxn57088)
montanastatin (cpd46920): formula C36H60N4O12, charge 0, mass 740.89; SMILES CC1OC(=O)C(C(C)C)NC(=O)C(C(C)C)OC(=O)C(C(C)C)NC(=O)C(C)OC(=O)C(C(C)C)NC(=O)C(C(C)C)OC(=O)C(C(C)C)NC1=O; InChIKey NGUGHCRMWIKICS-UHFFFAOYSA-N; synonyms octa-valinomycin; MetaCyc CPD-25325
rifabutine (cpd46922): formula C46H62N4O11, charge 0, mass 847.016; SMILES CO[C@H]1/C=C/O[C@@]2(C)Oc3c(C)c(O)c4c([O-])c(c5c(c4c3C2=O)=NC2(CCN(CC(C)C)CC2)[NH+]=5)NC(=O)/C(C)=C\C=C\[C@H](C)[C@H](O)[C@@H](C)[C@@H](O)[C@@H](C)[C@H](OC(C)=O)[C@@H]1C; InChIKey AZFBLLCNOQPJGJ-VXTBVIBXSA-N; MetaCyc CPD-21871
obatoclax mesylate (cpd46923): formula C20H19N3O, charge 0, mass 317.39; SMILES COC1=CC(c2cc3ccccc3[nH]2)=N/C1=C/c1[nH]c(C)cc1C; InChIKey RFTSSZJZXOSICM-VXLYETTFSA-N; synonyms 2-[(5E)-5-[(3,5-dimethyl-1H-pyrrol-2-yl)methylene]-4-methoxy-pyrrol-2-yl]-1H-indole; GX15-070; NSC-756663; MetaCyc CPD-23501
orinocin (cpd46924): formula C19H19NO6, charge 0, mass 357.362; SMILES COc1oc([C@H]2C/C(=C/c3ccc([N+](=O)[O-])cc3)CO2)c(C)c(=O)c1C; InChIKey XENAWSJFNWCPOG-WPMUKRGUSA-N; MetaCyc CPD-21838
tomaymycin (cpd46925): formula C16H20N2O4, charge 0, mass 304.345; SMILES C/C=C1/C[C@H]2[C@@H](OC)Nc3cc(O)c(OC)cc3C(=O)N2C1; InChIKey UQVNRKBFAXNOGA-OHLDGCSVSA-N; synonyms (11R,11aS)-2-ethylidene-8-hydroxy-7,11-dimethoxy-1,2,3,10,11,11a-hexahydro-5H-pyrrolo[2,1-c][1,4]benzodiazepin-5-one; MetaCyc CPD-25727
streptorubin A (cpd46926): formula C25H33N3O, charge 0, mass 391.555; SMILES CC[C@@H]1CCCCCCCCc2cc1c(/C=C1\N=C(c3ccc[nH]3)C=C1OC)[nH]2; InChIKey XEPVVPTUOMXJRW-GJQHCVRFSA-N; synonyms (2R)-2-Ethyl-13-[(Z)-(4'-methoxy-1H,5'H-2,2'-bipyrrol-5'-ylidene)methyl]-12-azabicyclo[9.2.1]tetradeca-1(13),11(14)-diene; metacycloprodigiosin; MetaCyc CPD-23498
luteoreticulin (cpd46927): formula C19H19NO5, charge 0, mass 341.363; SMILES COc1cc(/C(C)=C/C(C)=C/c2ccc([N+](=O)[O-])cc2)oc(=O)c1C; InChIKey INCHGEJHIFBBOR-DSEBWEOJSA-N; synonyms griseulin; MetaCyc CPD-21803
streptorubin B (cpd46928): formula C25H33N3O, charge 0, mass 391.555; SMILES CCCC[C@H]1CCCCCCc2cc1c(/C=C1\N=C(c3ccc[nH]3)C=C1OC)[nH]2; InChIKey TXFXBRICRNFFRR-WSLHGYQHSA-N; synonyms 4-butylcycloheptylprodiginine; meta-butylcycloheptylprodiginine; meta-butylcycloheptylprodigiosin; meta-cycloheptylprodiginine; MetaCyc CPD1A0-6177; reaction: O2 + Donor-H2 + undecylprodigiosin <=> 2 H2O + Acceptor + streptorubin B (rxn57554)
isoclorobiocin (cpd46929): formula C35H36ClN2O11, charge -1, mass 696.129; SMILES CO[C@@H]1[C@@H](O)[C@@H](OC(=O)c2ccc(C)[nH]2)[C@H](Oc2ccc3c(=O)c(NC(=O)c4ccc(O)c(CC=C(C)C)c4)c([O-])oc3c2Cl)OC1(C)C; InChIKey KTIGKUQRBWDAMC-XGFBUNCHSA-M; MetaCyc CPD-25615
arsinous acid (cpd46930): formula H3AsO, charge 0, mass 93.945; SMILES O[AsH2]; InChIKey YCIGZDYVFLDJHX-UHFFFAOYSA-N; MetaCyc CPD-24320; reaction: arsinous acid <=> arsinite (rxn60410)
3,4-dichlorobenzyl carbamimidothioate (cpd46931): formula C8H9Cl2N2S, charge 1, mass 236.138; SMILES NC(=[NH2+])SCc1ccc(Cl)c(Cl)c1; InChIKey LZTCFLDZLBOLDW-UHFFFAOYSA-O; synonyms (3,4-dichlorophenyl)methyl carbamimidothioate; S-(3,4-dichlorobenzyl) isothiourea; A22; MetaCyc CPD-22673
molybdenum trioxide (cpd46934): MetaCyc CPD-22961
cusperin (cpd46935): formula C26H42N4O8, charge 0, mass 538.64; SMILES C=C1C[C@](OC)([C@H](O)C(=O)N/C=C/C(C)[C@@H](O)C(C)C(=O)N2CCC[C@H]2C(=O)NCC(N)=O)O[C@H](C)[C@@H]1C; InChIKey VANNEGUZJFATRF-ZXJKYMOHSA-N; MetaCyc CPD-22184
platencin (cpd46936): formula C24H26NO6, charge -1, mass 424.472; SMILES C=C1C[C@@]23C=CC(=O)[C@@](C)(CCC(=O)Nc4c(O)ccc(C(=O)[O-])c4O)[C@@H]2C[C@@H]1CC3; InChIKey DWUHGPPFFABTIY-RLWZQHMASA-M; MetaCyc CPD-23571
tomaymycin-(DH)2-EPL (cpd46937): formula C16H18N2O4, charge 0, mass 302.329; SMILES C=CC1=CN2C(=O)c3cc(OC)c(O)cc3N[C@H](OC)[C@@H]2C1; InChIKey KOLFKGNZJJJUSF-SWLSCSKDSA-N; MetaCyc CPD-25730
prodigiosin R1 (cpd46938): formula C27H37N3O, charge 0, mass 419.609; SMILES COC1=CC(c2ccc[nH]2)=N/C1=C\c1[nH]c2cc1C(CC(C)C)CCCCCCCC2; InChIKey FMYDORNOPXGCEO-ONUIUJJFSA-N; synonyms 2-Isobutyl-13-[(Z)-(4'-methoxy-1H,5'H-2,2'-bipyrrol-5'-ylidene)methyl]-12-azabicyclo[9.2.1]tetradeca-1(13),11(14)-diene; MetaCyc CPD-23499
alloaureothin (cpd46939): formula C22H23NO6, charge 0, mass 397.427; SMILES COc1oc([C@H]2C/C(=C/C(C)=C\c3ccc([N+](=O)[O-])cc3)CO2)c(C)c(=O)c1C; InChIKey GQKXCBCSVYJUMI-WTEJLRIGSA-N; synonyms 11-cis aureothin; MetaCyc CPD-21805
ethyl decanoate (cpd46940): formula C12H24O2, charge 0, mass 200.32; SMILES CCCCCCCCCC(=O)OCC; InChIKey RGXWDWUGBIJHDO-UHFFFAOYSA-N; MetaCyc CPD-22380; reaction: Ethanol + Decanoyl-CoA <=> CoA + ethyl decanoate (rxn60267)
somalimycin (cpd46941): formula C21H28N2O8, charge 0, mass 436.461; SMILES CC(C)C(=O)O[C@H]1[C@H](C)OC(=O)[C@@H](NC(=O)c2cccc(N)c2O)[C@@H](C)OC(=O)[C@@H]1C; InChIKey WHRRCTVCKVGFOK-IXNOIGBVSA-N; MetaCyc CPD-25684
celesticetin (cpd46942): formula C24H37N2O9S, charge 1, mass 529.624; SMILES CO[C@H](C)[C@@H](NC(=O)[C@@H]1CCC[NH+]1C)[C@H]1O[C@H](SCCOC(=O)c2ccccc2O)[C@H](O)[C@@H](O)[C@H]1O; InChIKey VMSQKUCYEMOKMM-PBZRRIJCSA-O; MetaCyc CPD-22828
pristinamycin IA (cpd46943): formula C45H54N8O10, charge 0, mass 866.969; SMILES CC[C@H]1NC(=O)[C@@H](NC(=O)c2ncccc2O)[C@@H](C)OC(=O)[C@H](c2ccccc2)NC(=O)[C@@H]2CC(=O)CCN2C(=O)[C@H](Cc2ccc(N(C)C)cc2)N(C)C(=O)[C@@H]2CCCN2C1=O; InChIKey YGXCETJZBDTKRY-DZCVGBHJSA-N; MetaCyc CPD-21791
retaspimycin (cpd46944): formula C31H45N3O8, charge 0, mass 587.712; SMILES C=CCNc1c(O)cc2c(O)c1C[C@@H](C)C[C@H](OC)[C@H](O)[C@@H](C)/C=C(\C)[C@H](OC(N)=O)[C@@H](OC)/C=C\C=C(/C)C(=O)N2; InChIKey OAKGNIRUXAZDQF-TXHRRWQRSA-N; MetaCyc CPD-21887
tanespimycin (cpd46945): formula C31H43N3O8, charge 0, mass 585.696; SMILES C=CCNC1=C2C[C@@H](C)C[C@H](OC)[C@H](O)[C@@H](C)/C=C(\C)[C@H](OC(N)=O)[C@@H](OC)/C=C\C=C(/C)C(=O)NC(=CC1=O)C2=O; InChIKey AYUNIORJHRXIBJ-TXHRRWQRSA-N; MetaCyc CPD-21888
alvespimycin (cpd46946): formula C32H49N4O8, charge 1, mass 616.753; SMILES CO[C@H]1/C=C\C=C(/C)C(=O)NC2=CC(=O)C(NCC[NH+](C)C)=C(C[C@@H](C)C[C@H](OC)[C@H](O)[C@@H](C)/C=C(\C)[C@@H]1OC(N)=O)C2=O; InChIKey KUFRQPKVAWMTJO-LMZWQJSESA-O; MetaCyc CPD-21885
maytansinol (cpd46947): formula C28H37ClN2O8, charge 0, mass 565.062; SMILES COc1cc2cc(c1Cl)N(C)C(=O)C[C@H](O)[C@]1(C)O[C@H]1[C@H](C)[C@@H]1C[C@@](O)(NC(=O)O1)[C@H](OC)/C=C/C=C(\C)C2; InChIKey QWPXBEHQFHACTK-RZKXNLMUSA-N; MetaCyc CPD-25406
F-9775B (cpd46948): formula C22H17O7, charge -1, mass 394.38; SMILES CC1=C2C(C)(C(=O)C1)C(=O)[C-]1C(=O)C(=O)C3=C(Oc4c(O)cc(C)cc4O3)C21C; InChIKey GXHBUVDDPCGDLK-UHFFFAOYSA-N; synonyms 1,7-dihydroxy-3,8a,11,11b-tetramethyl-11a,11b-dihydrobenzo[b]cyclopenta[2,3]indeno[4,5-e][1,4]dioxine-6,8,9(8aH)-trione; MetaCyc CPD-25042
15-hydroxytenellin (cpd46953): formula C21H22NO6, charge -1, mass 384.408; SMILES CCC(/C=C(C)/C=C/C(=O)c1c(O)c(-c2ccc(O)cc2)cn([O-])c1=O)CO; InChIKey BIMLTJAPLUPLKW-HTKXOECOSA-N; MetaCyc CPD-25622
(3R)-3-isocyano-N-[(5S)-1-[(3R)-3-isocyanobutanamido]-8-oxononan-5-yl]butanamide (cpd46954): formula C19H30N4O3, charge 0, mass 362.471; SMILES [C-]#[N+][C@H](C)CC(=O)NCCCC[C@@H](CCC(C)=O)NC(=O)C[C@@H](C)[N+]#[C-]; InChIKey HBWGEGJJABGDJL-INMHGKMJSA-N; MetaCyc CPD-24903
F-9775A (cpd46955): formula C22H17O7, charge -1, mass 394.38; SMILES CC1=C2C(C)(C(=O)C1)C(=O)[C-]1C(=O)C(=O)C3=C(Oc4cc(C)cc(O)c4O3)C21C; InChIKey PBHUNEFSHIXVEO-UHFFFAOYSA-N; MetaCyc CPD-25041
platensate (cpd46959): formula C17H21O4, charge -1, mass 289.35; SMILES C[C@]12C[C@@]34C=CC(=O)[C@@](C)(CCC(=O)[O-])[C@@H]3[C@H](C[C@@H]1C4)O2; InChIKey RQCNJFMDDXEKEP-ZMKNGNPLSA-M; synonyms 3-[(1S,4aS,6S,7S,9S,9aR)-1,6-dimethyl-2-oxo-1,2,5,6,7,8,9,9a-octahydro-6,9-epoxy-4a,7-methanobenzo[7]annulen-1-yl]propanoate; platensic acid; MetaCyc CPD-23600
thioplatencin (cpd46966): formula C24H26NO5S, charge -1, mass 441.541; SMILES C=C1C[C@@]23C=CC(=O)[C@@](C)(CCC(=O)Nc4c(O)ccc(C(=O)[S-])c4O)[C@@H]2C[C@@H]1CC3; InChIKey NUFGXSJHUPZANV-RLWZQHMASA-M; MetaCyc CPD-23572
curazole (cpd46969): formula C23H33NOS, charge 0, mass 371.58; SMILES C=CC[C@H](CC/C(C)=C/C=C/CC/C=C\c1csc([C@@H]2C[C@@H]2C)n1)OC; InChIKey ZZKINJGJVILFOW-QVLCYIIKSA-N; MetaCyc CPD-25507
N-caffeoyl O-methyltyramine-4'-O-beta-D-glucopyranoside (cpd46974): formula C24H29NO9, charge 0, mass 475.494; SMILES COc1ccc(CCNC(=O)/C=C/c2ccc(O[C@@H]3O[C@H](CO)[C@@H](O)[C@H](O)[C@H]3O)c(O)c2)cc1; InChIKey FJPHNOROOISKIU-WNENLGFLSA-N; MetaCyc CPD-23485
malamide (cpd46975): formula C4H8N2O3, charge 0, mass 132.119; SMILES NC(=O)CC(O)C(N)=O; InChIKey GYNXTHOOAGYMOK-UHFFFAOYSA-N; synonyms 2-hydroxybutanediamide; MetaCyc CPD-22399
(S)-3-hydroxybutanamide (cpd46976): formula C4H9NO2, charge 0, mass 103.121; SMILES C[C@H](O)CC(N)=O; InChIKey OOHIGOIEQKKEPK-VKHMYHEASA-N; MetaCyc CPD-24435
N-coumaroyl tyramine 4'-O-beta-D-glucopyranoside (cpd46977): formula C23H27NO8, charge 0, mass 445.468; SMILES O=C(/C=C/c1ccc(O[C@@H]2O[C@H](CO)[C@@H](O)[C@H](O)[C@H]2O)cc1)NCCc1ccc(O)cc1; InChIKey RNDDZKNMBRXNGM-XLWWBJCMSA-N; synonyms N-coumaroyl tyramine 4'-O-beta-D-glucoside; MetaCyc CPD-23496
N-caffeoyl O-methyltyramine-5'-O-beta-D-glucopyranoside (cpd46978): formula C24H29NO9, charge 0, mass 475.494; SMILES COc1ccc(CCNC(=O)/C=C/c2ccc(O)c(O[C@@H]3O[C@H](CO)[C@@H](O)[C@H](O)[C@H]3O)c2)cc1; InChIKey XAKFNQHVSICFDY-WNENLGFLSA-N; synonyms N-caffeoyl O-methyltyramine-5'-O-beta-D-glucoside; MetaCyc CPD-23488
N-feruloyl tyramine-4-O-beta-D-glucopyranoside (cpd46979): formula C24H29NO9, charge 0, mass 475.494; SMILES COc1cc(/C=C/C(=O)NCCc2ccc(O[C@@H]3O[C@H](CO)[C@@H](O)[C@H](O)[C@H]3O)cc2)ccc1O; InChIKey VVTVHDZQFUALQV-WNENLGFLSA-N; synonyms N-feruloyl tyramine-4-O-beta-D-glucoside; MetaCyc CPD-23481
N-coumaroyl tyramine-4-O-beta-D-glucopyranoside (cpd46980): formula C23H27NO8, charge 0, mass 445.468; SMILES O=C(/C=C/c1ccc(O)cc1)NCCc1ccc(O[C@@H]2O[C@H](CO)[C@@H](O)[C@H](O)[C@H]2O)cc1; InChIKey OOBDDBRSHCJHJR-XLWWBJCMSA-N; synonyms N-coumaroyl tyramine-4-O-beta-D-glucoside; MetaCyc CPD-23497
N-(2-acetamido)-2-aminoethanesulfonate (cpd46981): formula C4H10N2O4S, charge 0, mass 182.194; SMILES NC(=O)C[NH2+]CCS(=O)(=O)[O-]; InChIKey DBXNUXBLKRLWFA-UHFFFAOYSA-N; synonyms 2-[(2-amino-2-oxoethyl)ammonio]ethanesulfonate; N-(2-acetamido)-2-aminoethanesulfonic acid; N-(carbamoylmethyl)taurine; ACES; MetaCyc ACES